fbxw11a (ZFIN:ZDB-GENE-030131-6305)
Organism: Danio rerio
Type: Gene Ontology causal activity model

Annotated activities:
- fbxw11a acts causally upstream of or within sprouting angiogenesis [genetic interaction: PMID 22711876]